Pathway figure: Carbon and nitrogen metabolic regulation in freshwater plant Ottelia alismoides in response to carbon limitation: A metabolite perspective
Paper: Carbon and nitrogen metabolic regulation in freshwater plant Ottelia alismoides in response to carbon limitation: A metabolite perspective. Wenmin Huang, et al. Front Plant Sci. 2022;13:962622. PMC9522611, F6

Caption: Schematic diagram of the proposed metabolic network in Ottelia alismoides responding to low and high CO2. Results represent fluctuations performing pairwise comparisons; the symbols underneath the metabolite names correspond to the result of the pairwise comparison that is indicated in the legend. Dashed lines symbolize multi-step or not fully elucidated pathway sections and solid lines symbolize one-step consecutive metabolites in a biosynthetic pathway.
